MNXR183212: reaction in the MetaNetX namespace

Reaction: UDP (MNXM1102128) + (GlcNAc)2(Man)1(Ser/Thr)1 (MNXM174082) = UDP-N-acetyl-alpha-D-glucosamine (MNXM1104529) + (GlcNAc)1(Man)1(Ser/Thr)1 (MNXM174068)
Not balanced or not checked.

The same reaction in each source database:
- ModelSEED rxn39839: UDP-N-acetylglucosamine + (GlcNAc)1(Man)1(Ser/Thr)1 = UDP + (GlcNAc)2(Man)1(Ser/Thr)1
